A KEGG ortholog group

Functional classification
- KEGG Orthology (KO) > Brite Hierarchies > Protein families: genetic information processing > Spliceosome
- Spliceosome > Splicing related RNAs

Name of this ortholog: U6atac small nuclear RNA
KEGG ortholog K26387
Symbol: RNU6ATAC

Genes in model organisms
- Homo sapiens (human): RNU6ATAC
- Mus musculus (house mouse): Gm26473, Gm23494, Gm23879, Gm24831, Gm25541, Gm26044
- Drosophila melanogaster (fruit fly): snRNA:U6atac
- Arabidopsis thaliana (thale cress): U6atac2, U6acat
- Rattus norvegicus (rat): 120095465, 120102096, 120102097

References
- Tarn WY and Steitz JA. Highly diverged U4 and U6 small nuclear RNAs required for splicing rare AT-AC introns. Science 273:1824-32 (1996) PMID:8791582
